Type: protein
Organism: Homo sapiens

Curated causal relations that act on it:
1. CDK5 (Cyclin-dependent kinase 5) up-regulates the activity of [this protein] by phosphorylation.
  Evidence (PMID 26327394; Homo sapiens): Cdk5 phosphorylates [this protein] and activates [this protein] dependent transcription.
2. BRCA1 (Breast cancer type 1 susceptibility protein) represses the expression of [this protein] by transcriptional regulation (indirect).
  Evidence (PMID 22120723; Homo sapiens, breast cancer cell): We show that the BRCA1-GATA3 interaction is important for the repression of genes associated with triple-negative and basal-like breast cancer (BLBCs) including FOXC1, and that GATA3 interacts with a C-terminal region of BRCA1. We demonstrate that this BRCA1-GATA3 repression complex is not a FOXC1-specific phenomenon as a number of other genes associated with BLBCs such as [this protein], CXCL1 and p-cadherin were also repressed in a similar manner.
3. GATA3 (Trans-acting T-cell-specific transcription factor GATA-3) represses the expression of [this protein] by transcriptional regulation (indirect).
  Evidence (PMID 22120723; Homo sapiens): We show that the BRCA1-GATA3 interaction is important for the repression of genes associated with triple-negative and basal-like breast cancer (BLBCs) including FOXC1, and that GATA3 interacts with a C-terminal region of BRCA1. We demonstrate that this BRCA1-GATA3 repression complex is not a FOXC1-specific phenomenon as a number of other genes associated with BLBCs such as [this protein], CXCL1 and p-cadherin were also repressed in a similar manner.

Regulated entity: FOXC2
Identifier: Q99958
Protein name: Forkhead box protein C2